iEC042_1314: Valine, Leucine, and Isoleucine Metabolism
Organism: Escherichia coli 042
16 reactions and 15 genes.

reaction | equation | compartment | EC | gene rule | PMID
DHAD1: Dihydroxy-acid dehydratase (2,3-dihydroxy-3-methylbutanoate) | (R)-2,3-Dihydroxy-3-methylbutanoate → 3-Methyl-2-oxobutanoate + H2O | cytosol | 4.2.1.9 | ilvD | -
IPPS: 2-isopropylmalate synthase | 3-Methyl-2-oxobutanoate + Acetyl-CoA + H2O → 3-Carboxy-3-hydroxy-4-methylpentanoate + CoA + H+ | cytosol | 2.3.3.13 | leuA | -
IPPMIb: 2-isopropylmalate hydratase | 2-Isopropylmaleate + H2O ⇌ 3-Carboxy-3-hydroxy-4-methylpentanoate | cytosol | 4.2.1.33 | leuD and leuC | -
VALTA: Valine transaminase | 2-Oxoglutarate + L-Valine ⇌ 3-Methyl-2-oxobutanoate + L-Glutamate | cytosol | 2.6.1.42, 2.6.1.6 | ilvE | -
VPAMTr_copy1: Valine-pyruvate aminotransferase | 3-Methyl-2-oxobutanoate + L-Alanine ⇌ Pyruvate + L-Valine | cytosol | 2.6.1.66 | avtA | -
ACHBS: 2-aceto-2-hydroxybutanoate synthase | 2-Oxobutanoate + H+ + Pyruvate → (S)-2-Aceto-2-hydroxybutanoate + CO2 | cytosol | 2.2.1.6 | (ilvN and ilvB) or (ilvI and ilvH) | -
KARA2: Ketol-acid reductoisomerase (2-Acetolactate) | (S)-2-Aceto-2-hydroxybutanoate + H+ + NADPH ⇌ (R)-2,3-Dihydroxy-3-methylpentanoate + NADP+ | cytosol | 1.1.1.86 | ilvC | -
DHAD2: Dihydroxy-acid dehydratase (2,3-dihydroxy-3-methylpentanoate) | (R)-2,3-Dihydroxy-3-methylpentanoate → (S)-3-Methyl-2-oxopentanoate + H2O | cytosol | 4.2.1.9 | ilvD | -
ILETA: Isoleucine transaminase | 2-Oxoglutarate + L-Isoleucine ⇌ (S)-3-Methyl-2-oxopentanoate + L-Glutamate | cytosol | 2.6.1.42 | ilvE | -
LEUTAi: Leucine transaminase (irreversible) | 4-Methyl-2-oxopentanoate + L-Glutamate → 2-Oxoglutarate + L-Leucine | cytosol | 2.6.1.42, 2.6.1.6, 2.6.1.67 | ilvE or tyrB | -
ACLS: Acetolactate synthase | H+ + 2 Pyruvate → (S)-2-Acetolactate + CO2 | cytosol | 2.2.1.6 | (ilvN and ilvB) or (ilvI and ilvH) | -
KARA1: Ketol-acid reductoisomerase (2,3-dihydroxy-3-methylbutanoate) | (R)-2,3-Dihydroxy-3-methylbutanoate + NADP+ ⇌ (S)-2-Acetolactate + H+ + NADPH | cytosol | 1.1.1.86, 1.1.1.383 | ilvC | -
IPMD: 3-isopropylmalate dehydrogenase | 3-Carboxy-2-hydroxy-4-methylpentanoate + NAD+ → 3-Carboxy-4-methyl-2-oxopentanoate + H+ + NADH | cytosol | 1.1.1.85 | leuB | -
OMCDC: 2-Oxo-4-methyl-3-carboxypentanoate decarboxylation | 3-Carboxy-4-methyl-2-oxopentanoate + H+ → 4-Methyl-2-oxopentanoate + CO2 | cytosol | 1.1.1.85 | none (spontaneous) | -
IPPMIa: 3-isopropylmalate dehydratase | 3-Carboxy-2-hydroxy-4-methylpentanoate ⇌ 2-Isopropylmaleate + H2O | cytosol | 4.2.1.33 | leuD and leuC | -
THRD_L: L-threonine deaminase | L-Threonine → 2-Oxobutanoate + Ammonium | cytosol | 4.3.1.19 | tdcB or ilvA | -

Genes: ilvN, ilvB, ilvI, ilvH, ilvD, ilvE, tyrB, leuB, leuD, leuC, leuA, ilvC, tdcB, ilvA, avtA